# Chromatin structure and dynamics

Organism: Bacteria and Archaea
Source: COG database 2024

Orthologous groups:
- HupA: DNA-binding chromatin protein HU or IHF, alpha or beta variants (COG0776)
- Dps: DNA-binding ferritin-like chromatin protein Dps (COG0783)
- AlbA: DNA/RNA-binding protein AlbA/Sso10b (COG1581)
- AbrB: DNA-binding transcriptional regulator, chromatin protein or antitoxin AbrBPrlF/Sso7c4, AbrB family (COG2002)
- HHT1: Archaeal histone H3/H4/Bacterial histone HBb (COG2036)
- Hns: DNA-binding chromatin protein H-NS (COG2916)
- Sso10a: Chromatin-binding protein Sso10a family, contains stand-alone HTH domain (COG3432)
- GapR: GapR-like chromatin protein (COG3750)
- YEATS: YEATS domain, chromatin modification reader (COG5033)
- PHD-ZF: Chromatin remodeling protein, contains plant homeodomain (PHD)-type Zn-finger domain (COG5034)
- Rsc6: DNA-binding SWIB/MDM2 domain (COG5531)
- ZF_RING: RING finger domain (COG5540)
- Cren7: Archaeal chromatin protein Cren7 (COG6114)
- Cren7: Chromatin protein Cren7 (COG6120)
- Sul12a: Chromosomal DNA binding protein Sul12a, contains wHTH domain (COG6121)
- Sac7d: Chromosomal protein Sac7d/Sso7d, leucine zipper (COG6122)
